Organism: Homo sapiens
Category: Metabolite Pathway / Drug Action

Description:
Ruxolitinib is a medication used to manage and treat myelofibrosis, polycythemia vera, and steroid-refractory acute graft-versus-host disease. It is in the Janus Kinase inhibitor class of medications. Ruxolitinib is a selective and potent inhibitor of JAK2 and JAK1, with some affinity against JAK3 and TYK2. Anticancer effects of ruxolitinib are attributed to its inhibition of JAKs and JAK-mediated phosphorylation of STAT3. By downregulating the JAK-STAT pathway, ruxolitinib inhibits myeloproliferation and suppresses the plasma levels of pro-inflammatory cytokines such as IL-6 and TNF-α. Activated JAKS stimulate T-effector cell responses, leading to increased proliferation of effector T cells and heightened production of pro-inflammatory cytokines. By blocking JAK1 and JAk2, ruxolitinib inhibits donor T-cell expansion and suppresses pro-inflammatory responses. The Janus kinase (JAK) family of protein tyrosine kinases comprises JAK1, JAK2, JAK3, and non-receptor tyrosine kinase 2 (TYK2). JAKs play a pivotal role in intracellular signalling pathways of various cytokines and growth factors essential to hematopoiesis, such as interleukin, erythropoietin, and thrombopoietin. JAKs have diverse functions: JAK1 and JAK3 promote lymphocyte differentiation, survival, and function, while JAK2 promotes signal transduction of erythropoietin and thrombopoietin. JAKs are in close proximity to the cytokine and growth factor receptor’s cytoplasmic region. Upon binding of cytokines and growth factors, JAKs are activated, undergoing cross-phosphorylation and tyrosine phosphorylation. This process also reveals selective binding sites for STATs, which are DNA-binding proteins that also bind to the cytoplasmic region of cytokine or growth factor receptors. Activated JAKs and STATs translocate to the nucleus as transcription factors to regulate gene expression of pro-inflammatory cytokines such as IL-6, IL-10, and nuclear factor κB (NF-κB). They also activate downstream pathways that promote erythroid, myeloid, and megakaryocytic development.

Proteins:
Signal transducer and activator of transcription 3 (STAT3, P40763); Tyrosine-protein kinase JAK1 (JAK1, P23458); Multidrug resistance protein 1 (ABCB1, P08183); Bcr-abl1 fusion protein; Membrane protein

Genes in the diagram:
GRB2, GAB2, SOS1

Compounds and other labels in the diagram:
BCR-ABL1; Inhibition; Phosphate; Proliferation; Protein

References:
PMID 29126136, PMID 34033362, PMID 1322798, PMID 10051406, PMID 8491186, PMID 10068651, PMID 9628581, PMID 16554811, PMID 22827337, PMID 11868160, PMID 17143285, PMID 1630456, PMID 8378094, PMID 8657152, PMID 8361759, PMID 15461802

Pathway: Ruxolitinib Mechanism of Action Action Pathway (SMP0126971, PW128588)